LACTB2 (Homo sapiens): relations recorded in Comparative Toxicogenomics Database
Gene-to-gene relations here were derived automatically, often by joining two papers through a shared chemical. They need not mean that one gene acts on the other.

LACTB2 has its state changed by AQP7 [PMID 11972053, 32406909]; AQP9 [PMID 11972053, 19341753, 32406909]; AS3MT [PMID 28537708, 32406909]; CTSL [PMID 23968587, 32406909]; GSTO1 [PMID 16930657, 32406909]; PNP [PMID 12928150, 19248796, 32406909]; SLCO1B1 [PMID 16479312, 32406909].
LACTB2 is affected by (+)-catechin [PMID 24763279]; (-)-demecolcine [PMID 23649840]; (-)-epigallocatechin 3-gallate [PMID 22079256]; 2,3,7,8-tetrachlorodibenzodioxine [PMID 17101203, 21215274]; 2-palmitoylglycerol [PMID 37199045]; 4,4'-sulfonyldiphenol [PMID 34186270]; Bisphenol B [PMID 34186270]; Gold [PMID 25523186]; Lactic Acid [PMID 30851411]; Resveratrol [PMID 26667767]; Vincristine [PMID 23649840]; aflatoxin B1 [PMID 27153756]; all-trans-retinoic acid [PMID 21934132]; arsenite(3-) [PMID 32406909]; benzatropine [PMID 34122009]; benzo[a]pyrene [PMID 20106945, 21632981]; bisphenol F [PMID 34186270]; cadmium atom [PMID 35301059]; cadmium dichloride [PMID 24527689]; calcitriol [PMID 16002434]; clozapine [PMID 34122009]; copper(II) sulfate [PMID 19549813]; cyclosporin A [PMID 19770486, 20106945, 25562108, 27989131]; doxorubicin [PMID 29803840]; glycidyl methacrylate [PMID 36641056].
LACTB2 is affected by isotretinoin [PMID 20436886]; ivermectin [PMID 32959892]; lipopolysaccharide [PMID 26667767]; methylmercury chloride [PMID 23179753, 23458150]; nickel atom [PMID 23195993]; paracetamol [PMID 21420995, 29067470, 33387578]; phenobarbital [PMID 19159669]; potassium chromate [PMID 22079256]; quercetin [PMID 21632981]; urethane [PMID 28818685]; valproic acid [PMID 25979313, 29154799]; vorinostat [PMID 27188386].
LACTB2 is in a complex with G3BP1.